EC 1.13.11.67: 8'-apo-beta-carotenoid 14',13'-cleaving dioxygenase

Class: Oxidoreductases (EC 1.-.-.-) > Acting on single donors with incorporation of molecular oxygen (oxygenases). The oxygen incorporated need not be derived from O2 (EC 1.13.-.-) > With incorporation of two atoms of oxygen (EC 1.13.11.-)
Reaction catalysed:
- 8'-apo-beta-carotenol + O2 = 14'-apo-beta-carotenal + (3E,5E)-7-hydroxy-6-methylhepta-3,5-dienal
Rhea reactions: 8'-apo-beta-carotenol + O2 = 14'-apo-beta-carotenal + (3E,5E)-7-hydroxy-6-methylhepta-3,5-dienal (RHEA:26023)
Comments:
- A thiol-dependent enzyme.
- Unlike EC 1.13.11.63, it is not active toward beta-carotene.
- The secondary product has not been characterized, but may be (3E,5E)-7-hydroxy-6-methylhepta-3,5-dien-2-one.
- Formerly EC 1.13.12.12.
